A biochemical reaction

## Equation
Dimethylallyl diphosphate <=> Isoprene + Diphosphate

## Compounds
* Diphosphate (C00013, H4P2O7)
* Dimethylallyl diphosphate (C00235, C5H12O7P2)
* Isoprene (C16521, C5H8)

## Substrate-product pairs
* Dimethylallyl diphosphate / Isoprene (RC00637)

## Pathways
* Terpenoid backbone biosynthesis (map00900)
* Biosynthesis of secondary metabolites (map01110)

This reaction is dimethylallyl-diphosphate diphosphate-lyase (isoprene-forming).
KEGG reaction R08199

## Enzymes
* isoprene synthase (EC 4.2.3.27)

## Orthologs
* isoprene synthase (ispS, K12742)

## Cross-references
* RHEA: 13372
